Pathway: 1-deoxy-D-xylulose 5-phosphate biosynthesis
Organism: Vibrio campbellii (strain ATCC BAA-1116)

Class: Metabolic intermediate biosynthesis

Sub-pathway: 1-deoxy-D-xylulose 5-phosphate from D-glyceraldehyde 3-phosphate and pyruvate
Step 1 of 1: 1-deoxy-D-xylulose-5-phosphate synthase, gene dxs (VIBHAR_01173), UniProt A7MYC6, EC 2.2.1.7
  D-glyceraldehyde 3-phosphate + pyruvate + H(+) = 1-deoxy-D-xylulose 5-phosphate + CO2 [RHEA:12605]
  Cofactors: Mg(2+), thiamine diphosphate
  Evidence for the pathway: by sequence model
